# FKBP-type peptidyl-prolyl cis-trans isomerase SlpA
KEGG ortholog K03774
Symbol: slpA
EC: 5.2.1.8

[Functional classification]
- KEGG Orthology (KO) > Brite Hierarchies > Protein families: genetic information processing > Chaperones and folding catalysts
- Enzymes > 5. Isomerases > 5.2  cis-trans-Isomerases > 5.2.1  cis-trans Isomerases (only sub-subclass identified to date) > 5.2.1.8  peptidylprolyl isomerase
- Chaperones and folding catalysts > Protein folding catalysts > Peptidyl prolyl isomerase > FKBP

[Genes in model organisms]
- Escherichia coli K-12 MG1655: fkpB
- Pseudomonas aeruginosa PAO1: PA4558

[Cross-references]
- COG: COG1047
- GO: 0003755

[References]
- Hottenrott S et al. The Escherichia coli SlyD is a metal ion-regulated peptidyl-prolyl cis/trans-isomerase. J Biol Chem 272:15697-701 (1997) PMID:9188461
